MNXR207180: reaction in the MetaNetX namespace

Reaction: (3Z)-dodecenoyl-CoA (MNXM1103969) + acetyl-CoA (MNXM1104266) = 3-oxo-(5Z)-dodecenoyl-CoA (MNXM147856) + CoA (MNXM727276)
Not balanced or not checked.
Compounds:
- (3Z)-dodecenoyl-CoA (MNXM1103969; chebi:58543), C33H52N7O17P3S, charge -4, SMILES CCCCCCCC/C=C\CC(=O)SCCNC(=O)CCNC(=O)[C@H](O)C(C)(C)COP(=O)([O-])OP(=O)([O-])OC[C@H]1O[C@@H](N2C=NC3=C2N=CN=C3N)[C@H](O)[C@@H]1OP(=O)([O-])[O-]
- acetyl-CoA (MNXM1104266; chebi:57288), C23H34N7O17P3S, charge -4, SMILES CC(=O)SCCNC(=O)CCNC(=O)[C@H](O)C(C)(C)COP(=O)([O-])OP(=O)([O-])OC[C@H]1O[C@@H](N2C=NC3=C2N=CN=C3N)[C@H](O)[C@@H]1OP(=O)([O-])[O-]
- 3-oxo-(5Z)-dodecenoyl-CoA (MNXM147856; chebi:232696), C33H50N7O18P3S, charge -4, SMILES CCCCCC/C=C\CC(=O)CC(=O)SCCNC(=O)CCNC(=O)[C@H](O)C(C)(C)COP(=O)([O-])OP(=O)([O-])OC[C@H]1O[C@@H](N2C=NC3=C2N=CN=C3N)[C@H](O)[C@@H]1OP(=O)([O-])[O-]
- CoA (MNXM727276; chebi:57287), C21H32N7O16P3S, charge -4, SMILES CC(C)(COP(=O)([O-])OP(=O)([O-])OC[C@H]1O[C@@H](N2C=NC3=C2N=CN=C3N)[C@H](O)[C@@H]1OP(=O)([O-])[O-])[C@@H](O)C(=O)NCCC(=O)NCCS

The same reaction in each source database:
- VMH r1479: Coenzyme A + 3-oxolaur-cis-5-enoyl-CoA => Acetyl-CoA + cis-dodec-3-enoyl-CoA(4-)
